Curated chemical-gene interactions, Comparative Toxicogenomics Database
Organism: Danio rerio

Effects on cell and tissue processes:
- the compound affects cartilage development, in Face, Cartilage (PMID 33581288)
- the compound affects cranial skeletal system development, in Face, Cartilage (PMID 33581288)

Compound: 2-propyl-4-pentenoic acid (MeSH C045022)
